ARA1 (SGD:S000000353)
GO-CAM causal activity model. Organism: Saccharomyces cerevisiae S288C.

Annotated activities:
- ARA1 has D-arabinose 1-dehydrogenase [NAD(P)+] activity [direct assay: PMID 9920381]
- ARA1 acts in carbohydrate metabolic process [direct assay: PMID 9920381]
Other statements:
- ARA1 (located in cytosol) [direct assay: PMID 9920381]